MNXR172884: tryptophan 2,3-dioxygenase

Reaction: 5-Fluoro-N-formylkynurenine = 5-fluorotryptophan + O2
Not balanced or not checked.
Compounds:
- 5-Fluoro-N-formylkynurenine (MNXM1100213; sabiorkM:31154)
- 5-fluorotryptophan (MNXM48359; chebi:77837), C11H11FN2O2, charge 0, SMILES NC(CC1=CNC2=C1C=C(F)C=C2)C(=O)O
- O2 (MNXM735438; chebi:15379), O2, charge 0, SMILES O=O
EC numbers: 1.13.11.11 (tryptophan 2,3-dioxygenase); 1.13.11.52 (indoleamine 2,3-dioxygenase)

The same reaction in each source database:
- SABIO-RK 15110: O2 + 5-Fluorotryptophan = 5-Fluoro-N-formylkynurenine
